Cytosolic Ribose 5 Phosphate (cpd30005) in ModelSEED biochemistry

Synonyms: Ribose 5 Phosphate

Formed in:
- L-ribulose-5-phosphate <=> Cytosolic Ribose 5 Phosphate (rxn33861, EC 5.3.1.6)
Consumed in:
- L-Xylulose 5-phosphate + Cytosolic Ribose 5 Phosphate <=> Glyceraldehyde3-phosphate + Sedoheptulose7-phosphate (rxn33865, EC 2.2.1.1)